MNXR197322: Xylose isomerase

Reaction: D-xylulose = D-xylose
Mass and charge balanced.
Compounds:
- D-xylulose (MNXM1371292; chebi:17140), C5H10O5, charge 0, SMILES O=C(CO)[C@@H](O)[C@H](O)CO
- D-xylose (MNXM169454; chebi:53455), C5H10O5, charge 0, SMILES OC1OC[C@@H](O)[C@H](O)[C@H]1O
EC numbers: 5.3.1.5 (xylose isomerase)

The same reaction in each source database:
- BiGG XYLI1 (Xylose isomerase): D-Xylulose = D-Xylose
